thermozymocidin
Chlorocebus aethiops, Comparative Toxicogenomics Database, MeSH C001996

Interactions in context:
- thermozymocidin inhibits the reaction [fumonisin B1 results in increased phosphorylation of ERN1 protein] (PMID 25925693)

Effects on cell and tissue processes:
- thermozymocidin inhibits the reaction [fumonisin B1 results in increased cell death], in Kidney, Cell Line (PMID 25925693)
